Pathway figure: Total Synthesis of Viridicatumtoxin B and Analogues Thereof: Strategy Evolution, Structural Revision, and Biological Evaluation
Paper: Total Synthesis of Viridicatumtoxin B and Analogues Thereof: Strategy Evolution, Structural Revision, and Biological Evaluation. K. C. Nicolaou, et al. J Am Chem Soc. 2014 Aug 27;136(34):12137-12160. PMC4210137, SF13

Caption: Reagents and conditions: (a) BzCl (15 equiv), Et3N (25 equiv), DMAP (0.06 equiv), CH2Cl2, 25 °C, 45 min, 79%; (b) Pd black (5.0 equiv), 1,4-dioxane:MeOH 1:1, H2, 25 °C, 20 min, quant; (c) O2, TPP (cat.), CH2Cl2, sun lamp, −78 °C. Bz = benzoyl, TPP = tetraphenylporphyrin.
